Organism: Trichlorobacter lovleyi (strain ATCC BAA-1151 / DSM 17278 / SZ) (Geobacter lovleyi)

Sub-pathway: chorismate from D-erythrose 4-phosphate and phosphoenolpyruvate
Step 3 of 7: 3-dehydroquinate dehydratase, gene aroQ (Glov_1595), UniProt B3E9N5, EC 4.2.1.10
  3-dehydroquinate = 3-dehydroshikimate + H2O [RHEA:21096]
  Function: Catalyzes a trans-dehydration via an enolate intermediate.
  Evidence for the pathway: by sequence model
Step 7 of 7: Chorismate synthase, gene aroC (Glov_1590), UniProt B3E9N0, EC 4.2.3.5
  5-O-(1-carboxyvinyl)-3-phosphoshikimate = chorismate + phosphate [RHEA:21020]
  Cofactors: FMNH2
  Evidence for the pathway: by sequence model

Pathway: chorismate biosynthesis (metabolic intermediate biosynthesis) in Trichlorobacter lovleyi (strain ATCC BAA-1151 / DSM 17278 / SZ) (Geobacter lovleyi).
